Protocadherin-15 (gene PCDH15, UniProt Q96QU1, HMDBP07870, locus 10q21.1)

Organism: Homo sapiens
Location: Isoform 3:Secreted
General function: Involved in calcium ion binding
Specific function: Calcium-dependent cell-adhesion protein. Essential for maintenance of normal retinal and cochlear function
Domains: Cadherin (PF00028)

Associated metabolites:
Calcium

Gene Ontology:
Component: cell part; membrane; plasma membrane
Function: ion binding; cation binding; metal ion binding; binding; calcium ion binding
Process: cellular process; cell adhesion; cell-cell adhesion; homophilic cell adhesion

References:
PMID 15164054, PMID 17974005, PMID 15660226, PMID 15537665, PMID 11487575, PMID 11398101, PMID 14570705, PMID 16369489